RHEA:11724: phosphoadenylyl-sulfate reductase (thioredoxin)

Enzyme classification: EC 1.8.4.8, phosphoadenylyl-sulfate reductase (thioredoxin)
Equation: [thioredoxin]-disulfide + sulfite + adenosine 3',5'-bisphosphate + 2 H(+) = [thioredoxin]-dithiol + 3'-phosphoadenylyl sulfate
Participants:
- [thioredoxin]-disulfide: GENERIC:10700; reactive part L-cystine residue (CHEBI:50058, position n/n+3)
- sulfite: CHEBI:17359; formula O3S, charge -2; SMILES O=S([O-])[O-]
- adenosine 3',5'-bisphosphate [adenosine 3',5'-bismonophosphate(4−)]: CHEBI:58343; formula C10H11N5O10P2, charge -4; SMILES Nc1ncnc2c1ncn2[C@@H]1O[C@H](COP(=O)([O-])[O-])[C@@H](OP(=O)([O-])[O-])[C@H]1O
- 2 x H(+) [hydron]: CHEBI:15378; formula H, charge 1; SMILES [H+]
- [thioredoxin]-dithiol: GENERIC:10698; reactive part L-cysteine residue (CHEBI:29950, position n); reactive part L-cysteine residue (CHEBI:29950, position n+3)
- 3'-phosphoadenylyl sulfate [3'-phosphonato-5'-adenylyl sulfate(4−)]: CHEBI:58339; formula C10H11N5O13P2S, charge -4; SMILES Nc1ncnc2c1ncn2[C@@H]1O[C@H](COP(=O)([O-])OS(=O)(=O)[O-])[C@@H](OP(=O)([O-])[O-])[C@H]1O
Reaction SMILES (left to right): *N[C@@H](CSSC[C@H](N*)C(*)=O)C(*)=O.O=S([O-])[O-].NC1=NC=NC2=C1N=CN2[C@@H]1O[C@H](COP(=O)([O-])[O-])[C@@H](OP(=O)([O-])[O-])[C@H]1O.[H+].[H+]>>*N[C@@H](CS)C(*)=O.*N[C@@H](CS)C(*)=O.NC1=NC=NC2=C1N=CN2[C@@H]1O[C@H](COP(=O)([O-])OS(=O)(=O)[O-])[C@@H](OP(=O)([O-])[O-])[C@H]1O
Status: approved, chemically balanced.
Gene Ontology function: GO:0004604 phosphoadenylyl-sulfate reductase (thioredoxin) activity
Cross-references: EcoCyc 1.8.4.8-RXN; MetaCyc 1.8.4.8-RXN; KEGG R02021

Enzymes curated in Swiss-Prot (99 proteins, 99 organisms):
- Escherichia coli (strain K12): cysH, Phosphoadenosine 5'-phosphosulfate reductase (P17854; experimental; PMID:7588765)
- Aliivibrio fischeri (strain ATCC 700601 / ES114) (Vibrio fischeri): cysH, Phosphoadenosine 5'-phosphosulfate reductase (Q5E839; by sequence model)
- Aliivibrio fischeri (strain MJ11) (Vibrio fischeri): cysH, Phosphoadenosine 5'-phosphosulfate reductase (B5FGJ0; by sequence model)
- Aliivibrio salmonicida (strain LFI1238) (Vibrio salmonicida (strain LFI1238)): cysH, Phosphoadenosine 5'-phosphosulfate reductase (B6ELM6; by sequence model)
- Alkalilimnicola ehrlichii (strain ATCC BAA-1101 / DSM 17681 / MLHE-1): cysH, Phosphoadenosine 5'-phosphosulfate reductase (Q0A6T1; by sequence model)
- Alteromonas mediterranea (strain DSM 17117 / CIP 110805 / LMG 28347 / Deep ecotype): cysH1, Phosphoadenosine 5'-phosphosulfate reductase (B4RYS5; by sequence model)
- Aspergillus nidulans (strain FGSC A4 / ATCC 38163 / CBS 112.46 / NRRL 194 / M139) (Emericella nidulans): sA, Phosphoadenosine phosphosulfate reductase (P56859)
- Baumannia cicadellinicola subsp. Homalodisca coagulata: cysH, Phosphoadenosine 5'-phosphosulfate reductase (Q1LTP3; by sequence model)
- Buchnera aphidicola subsp. Acyrthosiphon pisum (strain 5A): cysH, Phosphoadenosine 5'-phosphosulfate reductase (B8D9K4; by sequence model)
- Buchnera aphidicola subsp. Acyrthosiphon pisum (strain APS) (Acyrthosiphon pisum symbiotic bacterium): cysH, Phosphoadenosine 5'-phosphosulfate reductase (P57501; by sequence model)
- Buchnera aphidicola subsp. Acyrthosiphon pisum (strain Tuc7): cysH, Phosphoadenosine 5'-phosphosulfate reductase (B8D7V6; by sequence model)
- Citrobacter koseri (strain ATCC BAA-895 / CDC 4225-83 / SGSC4696): cysH, Phosphoadenosine 5'-phosphosulfate reductase (A8ANW8; by sequence model)
- Cronobacter sakazakii (strain ATCC BAA-894) (Enterobacter sakazakii): cysH, Phosphoadenosine 5'-phosphosulfate reductase (A7MJ65; by sequence model)
- Enterobacter sp. (strain 638): cysH, Phosphoadenosine 5'-phosphosulfate reductase (A4WDV9; by sequence model)
- Erwinia tasmaniensis (strain DSM 17950 / CFBP 7177 / CIP 109463 / NCPPB 4357 / Et1/99): cysH, Phosphoadenosine 5'-phosphosulfate reductase (B2VG05; by sequence model)
- Escherichia coli (strain 55989 / EAEC): cysH, Phosphoadenosine 5'-phosphosulfate reductase (B7LEI1; by sequence model)
- Escherichia coli (strain ATCC 8739 / DSM 1576 / NBRC 3972 / NCIMB 8545 / WDCM 00012 / Crooks): cysH, Phosphoadenosine 5'-phosphosulfate reductase (B1IUR7; by sequence model)
- Escherichia coli (strain K12 / DH10B): cysH, Phosphoadenosine 5'-phosphosulfate reductase (B1XDH5; by sequence model)
- Escherichia coli (strain K12 / MC4100 / BW2952): cysH, Phosphoadenosine 5'-phosphosulfate reductase (C4ZZR6; by sequence model)
- Escherichia coli (strain SE11): cysH, Phosphoadenosine 5'-phosphosulfate reductase (B6I6F6; by sequence model)
- Escherichia coli (strain SMS-3-5 / SECEC): cysH, Phosphoadenosine 5'-phosphosulfate reductase (B1LQ85; by sequence model)
- Escherichia coli (strain UTI89 / UPEC): cysH, Phosphoadenosine 5'-phosphosulfate reductase (Q1R7T6; by sequence model)
- Escherichia coli O127:H6 (strain E2348/69 / EPEC): cysH, Phosphoadenosine 5'-phosphosulfate reductase (B7UHH4; by sequence model)
- Escherichia coli O139:H28 (strain E24377A / ETEC): cysH, Phosphoadenosine 5'-phosphosulfate reductase (A7ZQK5; by sequence model)
- Escherichia coli O157:H7: cysH, Phosphoadenosine 5'-phosphosulfate reductase (Q8X7U3; by sequence model)
- Escherichia coli O157:H7 (strain EC4115 / EHEC): cysH, Phosphoadenosine 5'-phosphosulfate reductase (B5Z3C5; by sequence model)
- Escherichia coli O17:K52:H18 (strain UMN026 / ExPEC): cysH, Phosphoadenosine 5'-phosphosulfate reductase (B7N6Z6; by sequence model)
- Escherichia coli O1:K1 / APEC: cysH, Phosphoadenosine 5'-phosphosulfate reductase (A1AEU8; by sequence model)
- Escherichia coli O45:K1 (strain S88 / ExPEC): cysH, Phosphoadenosine 5'-phosphosulfate reductase (B7MKM9; by sequence model)
- Escherichia coli O6:H1 (strain CFT073 / ATCC 700928 / UPEC): cysH, Phosphoadenosine 5'-phosphosulfate reductase (Q8FEI9; by sequence model)
- Escherichia coli O6:K15:H31 (strain 536 / UPEC): cysH, Phosphoadenosine 5'-phosphosulfate reductase (Q0TEA4; by sequence model)
- Escherichia coli O7:K1 (strain IAI39 / ExPEC): cysH, Phosphoadenosine 5'-phosphosulfate reductase (B7NT99; by sequence model)
- Escherichia coli O8 (strain IAI1): cysH, Phosphoadenosine 5'-phosphosulfate reductase (B7LXH5; by sequence model)
- Escherichia coli O81 (strain ED1a): cysH, Phosphoadenosine 5'-phosphosulfate reductase (B7MYR0; by sequence model)
- Escherichia coli O9:H4 (strain HS): cysH, Phosphoadenosine 5'-phosphosulfate reductase (A8A3P3; by sequence model)
- Escherichia fergusonii (strain ATCC 35469 / DSM 13698 / CCUG 18766 / IAM 14443 / JCM 21226 / LMG 7866 / NBRC 102419 / NCTC 12128 / CDC 0568-73): cysH, Phosphoadenosine 5'-phosphosulfate reductase (B7LWP0; by sequence model)
- Gloeobacter violaceus (strain ATCC 29082 / PCC 7421): cysH, Phosphoadenosine 5'-phosphosulfate reductase (Q7NK24; by sequence model)
- Klebsiella pneumoniae subsp. pneumoniae (strain ATCC 700721 / MGH 78578): cysH, Phosphoadenosine 5'-phosphosulfate reductase (A6TD47; by sequence model)
- Klebsiella variicola (strain 342) (Klebsiella pneumoniae): cysH, Phosphoadenosine 5'-phosphosulfate reductase (B5XV26; by sequence model)
- Pectobacterium atrosepticum (strain SCRI 1043 / ATCC BAA-672) (Erwinia carotovora subsp. atroseptica): cysH, Phosphoadenosine 5'-phosphosulfate reductase (Q6D1A3; by sequence model)
- Pectobacterium carotovorum subsp. carotovorum (strain PC1): cysH, Phosphoadenosine 5'-phosphosulfate reductase (C6DDH2; by sequence model)
- Photobacterium profundum (strain SS9): cysH, Phosphoadenosine 5'-phosphosulfate reductase (Q6LM60; by sequence model)
- Photorhabdus laumondii subsp. laumondii (strain DSM 15139 / CIP 105565 / TT01) (Photorhabdus luminescens subsp. laumondii): cysH, Phosphoadenosine 5'-phosphosulfate reductase (Q7MB85; by sequence model)
- Picosynechococcus sp. (strain ATCC 27264 / PCC 7002 / PR-6) (Agmenellum quadruplicatum): cysH, Phosphoadenosine 5'-phosphosulfate reductase (B1XN08; by sequence model)
- Proteus mirabilis (strain HI4320): cysH, Phosphoadenosine 5'-phosphosulfate reductase (B4F233; by sequence model)
- Saccharomyces cerevisiae (strain ATCC 204508 / S288c) (Baker's yeast): MET16, Phosphoadenosine phosphosulfate reductase (P18408)
- Salmonella agona (strain SL483): cysH, Phosphoadenosine 5'-phosphosulfate reductase (B5F429; by sequence model)
- Salmonella arizonae (strain ATCC BAA-731 / CDC346-86 / RSK2980): cysH, Phosphoadenosine 5'-phosphosulfate reductase (A9MF18; by sequence model)
- Salmonella choleraesuis (strain SC-B67): cysH, Phosphoadenosine 5'-phosphosulfate reductase (Q57KH9; by sequence model)
- Salmonella dublin (strain CT_02021853): cysH, Phosphoadenosine 5'-phosphosulfate reductase (B5FTU1; by sequence model)
- Salmonella enteritidis PT4 (strain P125109): cysH, Phosphoadenosine 5'-phosphosulfate reductase (B5QW34; by sequence model)
- Salmonella gallinarum (strain 287/91 / NCTC 13346): cysH, Phosphoadenosine 5'-phosphosulfate reductase (B5RDR9; by sequence model)
- Salmonella heidelberg (strain SL476): cysH, Phosphoadenosine 5'-phosphosulfate reductase (B4TFY3; by sequence model)
- Salmonella newport (strain SL254): cysH, Phosphoadenosine 5'-phosphosulfate reductase (B4T473; by sequence model)
- Salmonella paratyphi A (strain AKU_12601): cysH, Phosphoadenosine 5'-phosphosulfate reductase (B5BEZ7; by sequence model)
- Salmonella paratyphi A (strain ATCC 9150 / SARB42): cysH, Phosphoadenosine 5'-phosphosulfate reductase (Q5PEH9; by sequence model)
- Salmonella paratyphi B (strain ATCC BAA-1250 / SPB7): cysH, Phosphoadenosine 5'-phosphosulfate reductase (A9N2E4; by sequence model)
- Salmonella schwarzengrund (strain CVM19633): cysH, Phosphoadenosine 5'-phosphosulfate reductase (B4TTX7; by sequence model)
- Salmonella typhi: cysH, Phosphoadenosine 5'-phosphosulfate reductase (Q8Z460; by sequence model)
- Salmonella typhimurium (strain LT2 / SGSC1412 / ATCC 700720): cysH, Phosphoadenosine 5'-phosphosulfate reductase (P17853; by sequence model)
- Schizosaccharomyces pombe (strain 972 / ATCC 24843) (Fission yeast): met16, Probable phosphoadenosine phosphosulfate reductase (Q10270)
- Serratia proteamaculans (strain 568): cysH, Phosphoadenosine 5'-phosphosulfate reductase (A8G9X8; by sequence model)
- Shewanella oneidensis (strain ATCC 700550 / JCM 31522 / CIP 106686 / LMG 19005 / NCIMB 14063 / MR-1): cysH, Phosphoadenosine 5'-phosphosulfate reductase (Q8EB01; by sequence model)
- Shigella boydii serotype 18 (strain CDC 3083-94 / BS512): cysH, Phosphoadenosine 5'-phosphosulfate reductase (B2TZH2; by sequence model)
- Shigella boydii serotype 4 (strain Sb227): cysH, Phosphoadenosine 5'-phosphosulfate reductase (Q31XM6; by sequence model)
- Shigella dysenteriae serotype 1 (strain Sd197): cysH, Phosphoadenosine 5'-phosphosulfate reductase (Q32CG5; by sequence model)
- Shigella flexneri: cysH, Phosphoadenosine 5'-phosphosulfate reductase (Q7UBT0; by sequence model)
- Shigella flexneri serotype 5b (strain 8401): cysH, Phosphoadenosine 5'-phosphosulfate reductase (Q0T1I6; by sequence model)
- Shigella sonnei (strain Ss046): cysH, Phosphoadenosine 5'-phosphosulfate reductase (Q3YY96; by sequence model)
- Sodalis glossinidius (strain morsitans): cysH, Phosphoadenosine 5'-phosphosulfate reductase (Q2NVN2; by sequence model)
- Synechococcus elongatus (strain ATCC 33912 / PCC 7942 / FACHB-805) (Anacystis nidulans R2): cysH, Phosphoadenosine 5'-phosphosulfate reductase (Q55309; by sequence model)
- Synechococcus sp. (strain ATCC 27144 / PCC 6301 / SAUG 1402/1) (Anacystis nidulans): cysH, Phosphoadenosine 5'-phosphosulfate reductase (Q5N1N0; by sequence model)
- Synechocystis sp. (strain ATCC 27184 / PCC 6803 / Kazusa): cysH, Phosphoadenosine 5'-phosphosulfate reductase (P72794; by sequence model)
- Thiocapsa roseopersicina: cysH, Phosphoadenosine 5'-phosphosulfate reductase (P52672; by sequence model)
- Vibrio atlanticus (strain LGP32) (Vibrio splendidus (strain Mel32)): cysH, Phosphoadenosine 5'-phosphosulfate reductase (B7VI86; by sequence model)
- Vibrio campbellii (strain ATCC BAA-1116): cysH, Phosphoadenosine 5'-phosphosulfate reductase (A7MSZ6; by sequence model)
- Vibrio cholerae serotype O1 (strain ATCC 39315 / El Tor Inaba N16961): cysH, Phosphoadenosine 5'-phosphosulfate reductase (Q9KUX2; by sequence model)
- Vibrio cholerae serotype O1 (strain ATCC 39541 / Classical Ogawa 395 / O395): cysH, Phosphoadenosine 5'-phosphosulfate reductase (A5F3I6; by sequence model)
- Vibrio cholerae serotype O1 (strain M66-2): cysH, Phosphoadenosine 5'-phosphosulfate reductase (C3LRB8; by sequence model)
- Vibrio parahaemolyticus serotype O3:K6 (strain RIMD 2210633): cysH, Phosphoadenosine 5'-phosphosulfate reductase (Q87L92; by sequence model)
- Vibrio vulnificus (strain CMCP6): cysH, Phosphoadenosine 5'-phosphosulfate reductase (Q8CWK6; by sequence model)
- Vibrio vulnificus (strain YJ016): cysH, Phosphoadenosine 5'-phosphosulfate reductase (Q7MHA7; by sequence model)
- Xanthomonas campestris pv. campestris (strain 8004): cysH, Phosphoadenosine 5'-phosphosulfate reductase (Q4UY09; by sequence model)
- Xanthomonas campestris pv. campestris (strain ATCC 33913 / DSM 3586 / NCPPB 528 / LMG 568 / P 25): cysH, Phosphoadenosine 5'-phosphosulfate reductase (Q8P607; by sequence model)
- Xanthomonas campestris pv. campestris (strain B100): cysH, Phosphoadenosine 5'-phosphosulfate reductase (B0RPG5; by sequence model)
- Xanthomonas citri pv. citri (strain 306): cysH, Phosphoadenosine 5'-phosphosulfate reductase (Q8PHC7; by sequence model)
- Xanthomonas euvesicatoria pv. vesicatoria (strain 85-10) (Xanthomonas campestris pv. vesicatoria): cysH, Phosphoadenosine 5'-phosphosulfate reductase (Q3BPY3; by sequence model)
- Xanthomonas oryzae pv. oryzae (strain MAFF 311018): cysH, Phosphoadenosine 5'-phosphosulfate reductase (Q2P0H1; by sequence model)
- Xanthomonas oryzae pv. oryzae (strain PXO99A): cysH, Phosphoadenosine 5'-phosphosulfate reductase (B2SI06; by sequence model)
- Xylella fastidiosa (strain 9a5c): cysH, Phosphoadenosine 5'-phosphosulfate reductase (Q9PD82; by sequence model)
- Xylella fastidiosa (strain M12): cysH, Phosphoadenosine 5'-phosphosulfate reductase (B0U6V9; by sequence model)
- Xylella fastidiosa (strain M23): cysH, Phosphoadenosine 5'-phosphosulfate reductase (B2IA30; by sequence model)
- Xylella fastidiosa (strain Temecula1 / ATCC 700964): cysH, Phosphoadenosine 5'-phosphosulfate reductase (Q87DH1; by sequence model)
- Yersinia enterocolitica serotype O:8 / biotype 1B (strain NCTC 13174 / 8081): cysH, Phosphoadenosine 5'-phosphosulfate reductase (A1JJS4; by sequence model)
- Yersinia pseudotuberculosis serotype I (strain IP32953): cysH, Phosphoadenosine 5'-phosphosulfate reductase (Q66ED2; by sequence model)
- Yersinia pseudotuberculosis serotype IB (strain PB1/+): cysH, Phosphoadenosine 5'-phosphosulfate reductase (B2K567; by sequence model)
- Yersinia pseudotuberculosis serotype O:1b (strain IP 31758): cysH, Phosphoadenosine 5'-phosphosulfate reductase (A7FLY8; by sequence model)
- Yersinia pseudotuberculosis serotype O:3 (strain YPIII): cysH, Phosphoadenosine 5'-phosphosulfate reductase (B1JJG7; by sequence model)
- Zymomonas mobilis subsp. mobilis (strain ATCC 31821 / ZM4 / CP4): cysH, Phosphoadenosine 5'-phosphosulfate reductase (Q5NRM3; by sequence model)

Literature: PMID:7588765
